Metabolic Determinants of Cardiomyocyte Proliferation
Metabolic Determinants of Cardiomyocyte Proliferation. Tamer M A Mohamed, et al. Stem Cells. ;40(5):458-467. PMC9156555, F2

Metabolic phenotypes of fetal and adult cardiomyocytes. Fetal mammalian cardiomyocytes appear more reliant on glycolysis for energy compared with adult myocytes, which supply the majority of their ATP demand by oxidizing fatty acids. In addition, the fetal heart has been suggested to accumulate glycogen to higher levels and have higher pentose phosphate pathway (PPP) activity. Because end products of biosynthetic pathways are required for daughter cell formation, it is also expected that fetal hearts synthesize relatively more nucleotides and have higher hexosamine biosynthetic pathway (HBP), glycerolipid synthesis pathway (GLP), and serine biosynthesis pathway activity (SBP) than the adult heart.

Candidate Homo sapiens genes, from OCR of the figure and alias matching: ATP8A2, AZU1, HDLBP, SLBP, STAM2, HEBP1, RCBTB1, EHMT1, GOLGA6A, SHBG, CCHCR1, DECR1
